# Paspaline B <=> Terpendole G
KEGG reaction R10372

## Equation
Paspaline B <=> Terpendole G

## Compounds
- Terpendole G (C20586, C28H37NO4)
- Paspaline B (C20587, C28H37NO3)

## Substrate-product pairs
- Terpendole G / Paspaline B (RC01218)

## Pathways
- Indole diterpene alkaloid biosynthesis (map00403)
